3-Methylsalicylaldehyde (cpd09790) in ModelSEED biochemistry

formula C8H8O2, charge 0, mass 136.0; SMILES Cc1cccc(C=O)c1O; InChIKey IPPQNXSAJZOTJZ-UHFFFAOYSA-N

Synonyms: 2-Hydroxy-3-methylbenzaldehyde

KEGG C14087

Formed in:
- H2O + 2-Hydroxy-3-methylbenzalpyruvate <=> Pyruvate + 3-Methylsalicylaldehyde (rxn04722, EC 4.2.1.-)
Consumed in:
- H2O + NAD + 3-Methylsalicylaldehyde => NADH + 2 H+ + 3-Methylsalicylate (rxn04723, EC 1.2.1.-)